MNXR117097: separase

Reaction: a RAD21 cohesin subunit + H2O = 2 C-terminal proteinogenic amino-acid residue
Not balanced or not checked.
Compounds:
- a RAD21 cohesin subunit (MNXM21458; metacycM:RAD21-Cohesin-Subunits)
- H2O (WATER; mnx:WATER), H2O, charge 0, SMILES [H]O[H]
- C-terminal proteinogenic amino-acid residue (MNXM729060; chebi:90782), C2H2NO2*2, charge -1, SMILES [*]N[C@@H]([*])C(=O)[O-]
EC numbers: 3.4.22.49 (separase)

The same reaction in each source database:
- MetaCyc RXN-11693: H2O + a RAD21 cohesin subunit => 2 a peptide
